Organism: Eremothecium gossypii (strain ATCC 10895 / CBS 109.51 / FGSC 9923 / NRRL Y-1056) (Yeast) (Ashbya gossypii)

Sub-pathway: L-alanine and anthranilate from L-kynurenine
Step 1 of 1: Kynureninase, gene BNA5 (AGL098W), UniProt Q750P5, EC 3.7.1.3
  L-kynurenine + H2O = anthranilate + L-alanine + H(+) [RHEA:16813]
  3-hydroxy-L-kynurenine + H2O = 3-hydroxyanthranilate + L-alanine + H(+) [RHEA:25143]
  Cofactors: pyridoxal 5'-phosphate
  Location: Cytoplasm
  Evidence for the pathway: by sequence model

Pathway: L-kynurenine degradation (amino-acid degradation) in Eremothecium gossypii (strain ATCC 10895 / CBS 109.51 / FGSC 9923 / NRRL Y-1056) (Yeast) (Ashbya gossypii).
